Organism: Homo sapiens

Regulation collected from pathway and interaction resources:
- AR (Androgen receptor) regulates transcription of [this gene product] [HTRIdb; PMID 20610535]

Intercellular roles and location: cell surface, cell surface ligand, ecm, intracellular, ligand, plasma membrane, plasma membrane transmembrane, transmembrane

Target: TENM1
Identifier: Q9UKZ4
Protein name: Teneurin-1